UCHL3: pathway-derived functional interactions
Reactome functional interaction network. Organism: Homo sapiens.

- UCHL3 acts on [catalysis, same complex] RPS27A, UBA52.
- UCHL3 is functionally linked, without direction, to [same complex] NEDD8, UBB, UBC.